MNXR176367: sphingomyelin deacylase

Reaction: sphing-4-enine-phosphocholine + Fatty-Acids = Sphingomyelins + H2O
Not balanced or not checked.
EC numbers: 3.5.1.109 (sphingomyelin deacylase)

The same reaction in each source database:
- ModelSEED rxn22785 (sphingomyelin deacylase; GcSM deacylase; N-acyl-sphingosylphosphorylcholine amidohydrolase; RXN-12339.c; SM deacylase; SM glucosylceramide GCer deacylase; SM-GCer deacylase; SMGCer deacylase; glucosylceramide sphingomyelin deacylase; sphingomyelin glucosylceramide deacylase): H2O + Sphingomyelins = Sphingosyl-phosphocholine + Fatty-Acids
